Text mining of the figure suggests these Homo sapiens genes: IRF6, HMGB1, ADCY2, ADCY3, ADCY5, ADCY6, ADCY8, ADCY9, ADCY10, ADCY4, ADCY1, ADCY7, IL1B, IL6, TNF, HDAC3, NFKBIA

Caption: Schematic diagram of Chrysophanol-mediated suppression of the inflammatory response.
Paper: Chrysophanol Exerts Anti-inflammatory Activity by Targeting Histone Deacetylase 3 Through the High Mobility Group Protein 1-Nuclear Transcription Factor-Kappa B Signaling Pathway in vivo and in vitro. Quan Wen, et al. Front Bioeng Biotechnol. 2020;8:623866. PMC7868569, FIGURE 10
Pathway figure: Chrysophanol-mediated suppression of the inflammatory response
